Causal activity model. Organism: Danio rerio.

1. activity of cdk1 [PMID 33832859]
   is causally upstream of or within retinal rod cell differentiation [PMID 33832859]
2. activity of cdk1 [PMID 33832859]
   is causally upstream of or within retinal cone cell differentiation [PMID 33832859]
3. activity of cdk1 [PMID 33832859]
   is causally upstream of or within amacrine cell differentiation [PMID 33832859]
4. activity of cdk1 [PMID 33832859]
   is causally upstream of or within regulation of G1/S transition of mitotic cell cycle [PMID 33832859]
5. activity of top2a [PMID 33832859]
   is causally upstream of or within regulation of G1/S transition of mitotic cell cycle [PMID 33832859]

Gene products: cdk1, top2a

Model: retina development enabled by cdk1 Drer